Organism: Streptomyces coelicolor (strain ATCC BAA-471 / A3(2) / M145)

Sub-pathway: CO(2) and NH(3) from urea (urease route)
Step 1 of 1: Urease subunit gamma, gene ureA (SCO1236), UniProt Q9FCD1, EC 3.5.1.5
  urea + 2 H2O + H(+) = hydrogencarbonate + 2 NH4(+) [RHEA:20557]
  Location: Cytoplasm
  Evidence for the pathway: by sequence model
Step 1 of 1: Urease subunit gamma/beta, gene ureAB (SCO5525), UniProt O86507, EC 3.5.1.5
  urea + 2 H2O + H(+) = hydrogencarbonate + 2 NH4(+) [RHEA:20557]
  Location: Cytoplasm
  Evidence for the pathway: by sequence model
Step 1 of 1: Urease subunit beta, gene ureB (SCO1235), UniProt Q9FCD2, EC 3.5.1.5
  urea + 2 H2O + H(+) = hydrogencarbonate + 2 NH4(+) [RHEA:20557]
  Location: Cytoplasm
  Evidence for the pathway: by sequence model
Step 1 of 1: Urease subunit alpha 1, gene ureC1 (SCO1234), UniProt Q9FCD3, EC 3.5.1.5
  urea + 2 H2O + H(+) = hydrogencarbonate + 2 NH4(+) [RHEA:20557]
  Cofactors: Ni cation
  Location: Cytoplasm
  Evidence for the pathway: by sequence model
Step 1 of 1: Urease subunit alpha 2, gene ureC2 (SCO5526), UniProt O86508, EC 3.5.1.5
  urea + 2 H2O + H(+) = hydrogencarbonate + 2 NH4(+) [RHEA:20557]
  Cofactors: Ni cation
  Location: Cytoplasm
  Evidence for the pathway: by sequence model

Pathway: urea degradation (nitrogen metabolism) in Streptomyces coelicolor (strain ATCC BAA-471 / A3(2) / M145).
